# Fenethazine H1-Antihistamine Action (SMP0059707, PW060650)

Organism: Homo sapiens
Category: Metabolite Pathway / Drug Action

## Summary
Fenethazine (phenethazinum) is a first-generation phenothiazine H1-antihistamine. H1-antihistamines interfere with the agonist action of histamine at the H1 receptor and are administered to attenuate inflammatory process in order to treat conditions such as allergic rhinitis, allergic conjunctivitis, and urticaria. Reducing the activity of the NF-κB immune response transcription factor through the phospholipase C and the phosphatidylinositol (PIP2) signalling pathways also decreases antigen presentation and the expression of pro-inflammatory cytokines, cell adhesion molecules, and chemotactic factors. Furthermore, lowering calcium ion concentration leads to increased mast cell stability which reduces further histamine release. First-generation antihistamines readily cross the blood-brain barrier and cause sedation and other adverse central nervous system (CNS) effects (e.g. nervousness and insomnia). Second-generation antihistamines are more selective for H1-receptors of the peripheral nervous system (PNS) and do not cross the blood-brain barrier. Consequently, these newer drugs elicit fewer adverse drug reactions.

## Steps
1. Transport: Calcium [Endoplasmic Reticulum] => Calcium [Cytoplasm]; transporter: Inositol 1,4,5-trisphosphate receptor type 1 (ITPR1)
2. Histamine H1 receptor (Homo sapiens)_Gαq (Homo sapiens)_Guanosine diphosphate_Gβγ (Homo sapiens) (HRH1, GNAQ, GNB1, GNG2) => Histamine_Histamine H1 receptor (Homo sapiens) (HRH1) + Guanosine triphosphate_Gαq (Homo sapiens) (GNAQ) + Gβγ (GNB1, GNG2); in Cell Membrane
3. Water + phosphatidylinositol 4,5-bisphosphate => 1,2-diacyl-sn-glycerol + Inositol 1,4,5-trisphosphate; enzyme: 1-phosphatidylinositol 4,5-bisphosphate phosphodiesterase beta-1 (PLCB1); in Cell Membrane

## Regulation
[Guanosine triphosphate:Gαq] activates (+) Phospholipase C, beta 1
Histamine activates (+) [Histamine H1 receptor:Gαq:Guanosine diphosphate:Gβγ]
1,2-Diacyl-sn-glycerol activates (+) protein kinase C beta
Inositol 1,4,5-trisphosphate activates (+) Inositol 1,4,5-trisphosphate receptor type 1 (ITPR1)
protein kinase C beta activates (+) Nuclear factor NF-kappa-B p105 subunit (NFKB1)
Calcium activates (+) protein kinase C beta
Fenethazine inhibits (-) [Histamine:Histamine H1 receptor]

## Linked pathways
Mast Cells Release Histamine via Histamine

## Proteins
Gβ (GNB1, P62873); Protein kinase C beta type (PRKCB, P05771); Inositol 1,4,5-trisphosphate receptor type 1 (ITPR1, Q14643); Guanine nucleotide-binding protein G(q) subunit alpha (GNAQ, P50148); 1-phosphatidylinositol 4,5-bisphosphate phosphodiesterase beta-1 (PLCB1, Q9NQ66); Gγ (GNG2, P59768); Nuclear factor NF-kappa-B p105 subunit (NFKB1, P19838); Histamine H1 receptor (HRH1, P35367)

## Metabolites
1,2-diacyl-sn-glycerol; Calcium; Fenethazine; Guanosine diphosphate; Guanosine triphosphate; Histamine; Inositol 1,4,5-trisphosphate; Water; phosphatidylinositol 4,5-bisphosphate

## References
PMID 22035879, PMID 7913608, PMID 2174351, PMID 12677184, PMID 11118617, PMID 10760467, PMID 9628581, PMID 27108799, PMID 3095147, PMID 16710414, PMID 10833460, PMID 17974005